MNXR131897: maltose-6'-phosphate glucosidase

Reaction: alpha-D-glucose 6-phosphate (MNXM1105855) + D-glucose (MNXM1364061) = Isomaltose 6'-phosphate (MNXM168028) + H2O (WATER)
Not balanced or not checked.
EC numbers: 3.2.1.122 (maltose-6'-phosphate glucosidase)

The same reaction in each source database:
- SABIO-RK 13266: H2O + Isomaltose 6'-phosphate = alpha-D-Glucose 6-phosphate + D-Glucose
